Tetrahydrofolate interconversion in Mycobacterium tuberculosis (strain ATCC 25177 / H37Ra)

Class: One-carbon metabolism

Member: Bifunctional protein FolD, gene folD (MRA_3396), UniProt A5U830, EC 1.5.1.5, 3.5.4.9
  (6R)-5,10-methylene-5,6,7,8-tetrahydrofolate + NADP(+) = (6R)-5,10-methenyltetrahydrofolate + NADPH [RHEA:22812]
  (6R)-5,10-methenyltetrahydrofolate + H2O = (6R)-10-formyltetrahydrofolate + H(+) [RHEA:23700]
  Function: Catalyzes the oxidation of 5,10-methylenetetrahydrofolate to 5,10-methenyltetrahydrofolate and then the hydrolysis of 5,10-methenyltetrahydrofolate to 10-formyltetrahydrofolate.
  Evidence for the pathway: by sequence model
